Sulfanilamide Drug Metabolism Action Pathway (PW144388)

Organism: Homo sapiens
Category: Drug Action

Compounds and other labels in the diagram
Sulfanilamide